Glycerophospholipid metabolism in Campylobacter jejuni (strain RM1221)

Class: Membrane lipid metabolism

Member: Glycerol-3-phosphate dehydrogenase [NAD(P)+], gene gpsA (CJE1330), UniProt Q5HTR8, EC 1.1.1.94
  dihydroxyacetone phosphate + NADH + H(+) => sn-glycerol 3-phosphate + NAD(+) [RHEA:11092]
  dihydroxyacetone phosphate + NADPH + H(+) => sn-glycerol 3-phosphate + NADP(+) [RHEA:11096]
  Location: Cytoplasm
  Function: Catalyzes the reduction of the glycolytic intermediate dihydroxyacetone phosphate (DHAP) to sn-glycerol 3-phosphate (G3P), the key precursor for phospholipid synthesis.
  Evidence for the pathway: by sequence model
